Enzyme: tyrosine transaminase
EC 2.6.1.5
Class: Transferases > Transferring nitrogenous groups > Transaminases
Systematic name: L-tyrosine:2-oxoglutarate aminotransferase
Also called: tyrosine aminotransferase; glutamic-hydroxyphenylpyruvic transaminase; glutamic phenylpyruvic aminotransferase; L-phenylalanine 2-oxoglutarate aminotransferase; L-tyrosine aminotransferase; phenylalanine aminotransferase; phenylalanine transaminase; phenylalanine-alpha-ketoglutarate transaminase; phenylpyruvate transaminase; phenylpyruvic acid transaminase; tyrosine-alpha-ketoglutarate aminotransferase; tyrosine-alpha-ketoglutarate transaminase; tyrosine-2-ketoglutarate aminotransferase; TyrAT

Reaction
  L-tyrosine + 2-oxoglutarate = 4-hydroxyphenylpyruvate + L-glutamate

Reactions in KEGG
  L-Phenylalanine + 2-Oxoglutarate <=> Phenylpyruvate + L-Glutamate (R00694)
  L-Tyrosine + 2-Oxoglutarate <=> 3-(4-Hydroxyphenyl)pyruvate + L-Glutamate (R00734)
  4-Methylthio-2-oxobutanoic acid + L-Glutamate <=> L-Methionine + 2-Oxoglutarate (R07396)

Substrates
  L-tyrosine; 2-oxoglutarate

Products
  4-hydroxyphenylpyruvate; L-glutamate

Pathways
  Ubiquinone and other terpenoid-quinone biosynthesis (map00130)
  Cysteine and methionine metabolism (map00270)
  Tyrosine metabolism (map00350)
  Phenylalanine metabolism (map00360)
  Phenylalanine, tyrosine and tryptophan biosynthesis (map00400)
  Novobiocin biosynthesis (map00401)
  Isoquinoline alkaloid biosynthesis (map00950)
  Tropane, piperidine and pyridine alkaloid biosynthesis (map00960)
  Metabolic pathways (map01100)
  Biosynthesis of secondary metabolites (map01110)

Comment
  A pyridoxal-phosphate protein. L-Phenylalanine can act instead of L-tyrosine. The mitochondrial enzyme may be identical with EC 2.6.1.1 (aspartate transaminase). The three isoenzymic forms are interconverted by EC 3.4.22.32 (stem bromelain) and EC 3.4.22.33 (fruit bromelain). The enzyme can also catalyse the final step in the methionine-salvage pathway of Klebsiella pneumoniae [8].

Orthologs
  aromatic amino acid aminotransferase I / 2-aminoadipate transaminase (ARO8, K00838): budding yeast ARO8
  tyrosine aminotransferase (TAT, K00815): human TAT; Arabidopsis TAT3, AT4G23590, AT4G28410, AT4G28420, AT5G36160, TAT7

History
  EC 2.6.1.5 created 1961

References
  CANELLAKIS ZN and COHEN PP. Purification studies of tyrosine-alpha-ketoglutaric acid transaminase. J Biol Chem 222:53-62 (1956) PMID:13366978
  CANELLAKIS ZN and COHEN PP. Kinetic and substrate specificity study of tyrosine-alpha-ketoglutaric acid transaminase. J Biol Chem 222:63-71 (1956) PMID:13366979
  JACOBY GA and LADU BN. STUDIES ON THE SPECIFICITY OF TYROSINE-ALPHA-KETOGLUTARATE TRANSAMINASE. J Biol Chem 239:419-24 (1964) PMID:14171223
  KENNEY FT. Properties of partially purified tyrosine-alpha-ketoglutarate transaminase from rat liver. J Biol Chem 234:2707-12 (1959) PMID:14408534
  Miller JE and Litwack G. Purification, properties, and identity of liver mitochondrial tyrosine aminotransferase. J Biol Chem 246:3234-40 (1971) PMID:4396841
  ROWSELL EV. Transaminations with L-glutamate and alpha-oxoglutarate in fresh extracts of animal tissues. Biochem J 64:235-45 (1956) PMID:13363833
  SENTHESHANMUGANATHAN S. The purification and properties of the tyrosine-2-oxoglutarate transaminase of Saccharomyces cerevisiae. Biochem J 77:619-25 (1960) PMID:13750129
  Heilbronn J et al. Tyrosine aminotransferase catalyzes the final step of methionine recycling in Klebsiella pneumoniae. J Bacteriol 181:1739-47 (1999) PMID:10074065
